MNXR148751: digalactosyl-diacylglycerol galactohydrolase

Reaction: D-galactose + 1,2-Diacyl-3-beta-D-galactosyl-sn-glycerol = a 1,2-diacyl-3-O-[alpha-D-galactosyl-(1->6)-beta-D-galactosyl]-sn-glycerol + H2O
Mass and charge balanced.
Compounds:
- D-galactose (MNXM1108176; chebi:4139), C6H12O6, charge 0, SMILES OC[C@H]1OC(O)[C@H](O)[C@@H](O)[C@H]1O
- 1,2-Diacyl-3-beta-D-galactosyl-sn-glycerol (MNXM741360; keggC:C03692), C11H16O10*2, charge 0, SMILES [*]C(=O)OC[C@H](CO[C@@H]1O[C@H](CO)[C@H](O)[C@H](O)[C@H]1O)OC([*])=O
- a 1,2-diacyl-3-O-[alpha-D-galactosyl-(1->6)-beta-D-galactosyl]-sn-glycerol (MNXM1888; chebi:28396), C17H26O15*2, charge 0, SMILES [*]C(=O)OC[C@H](CO[C@@H]1O[C@H](CO[C@H]2O[C@H](CO)[C@H](O)[C@H](O)[C@H]2O)[C@H](O)[C@H](O)[C@H]1O)OC([*])=O
- H2O (WATER; mnx:WATER), H2O, charge 0, SMILES [H]O[H]
EC numbers: 3.2.1.22 (alpha-galactosidase)

The same reaction in each source database:
- KEGG R04470 (digalactosyl-diacylglycerol galactohydrolase): Digalactosyl-diacylglycerol + H2O <=> 1,2-Diacyl-3-beta-D-galactosyl-sn-glycerol + D-Galactose
